RXRalpha-TRalpha nuclear hormone receptor complex
Organism: Homo sapiens
Complex Portal accession: CPX-662
Also called: NR2B1-NR1A1 complex; Thyroid hormone receptor complex
Assembly: Heterodimer

Member of the nuclear receptor family of ligand-regulated transcription factor complexes controlling the expression of numerous genes with a role in cellular differentiation, proliferation and apoptosis. Thyroid hormone receptors (TRs) regulate gene expression in response to thyroid hormone, predominantly triiodothyronine, T3. Thyroid hormones are essential for early development and also for metabolic balance. The 9-cis retinoic acid receptor (retinoid X receptor, RXR) is an important member of the nuclear receptor family because it forms heterodimers with many other receptors, including the all-trans retinoic acid receptor (RAR). Receptors bind to T3 response elements (TREs) via their DNA-binding domains (DBD) and contain a C-terminal ligand-binding domain (LBD) that binds the hormone. Unliganded receptor generally represses basal transcription. RXRA-THRA is a non-permissive receptor that cannot be activated by an RXR agonist but only by an agonist of the dominant partner receptor, THRA. Binding of THRA induces a conformation changes which allosterically silences RXR. Upon ligand binding, the LBD undergoes a conformational change that results in the release of corepressors, the recruitment of coactivators, and the activation of transcription. Several alternative splice product of THRA, for example variant alpha-2 (P10827-1), have alternative carboxyl-terminal domains, therefore are not capable of binding T3. THRA alpha-2 is not a functional TR but may act as an inhibitor of thyroid hormone action.

Properties: All RXR heterodimers cooperatively bind response elements composed of two hexameric half-sites arranged in a direct repeat configuration with characteristic inter-half-site spacings of 1-5 base-pairs (known as DR1-DR5, respectively), giving the complex specificity for a 12-mer motif. DR motifs are asymmetric and can be read in one direction only. RXR-TR complexes preferentially bind DR4 and may also bind to inverted repeats. RXR and partner nuclear receptors first dimerize, then bind to the DNA which involves polar functional groups in the minor grooves of DNA, as well as a well-ordered hydration spine associating with the DNA structure. A minor groove compression at the protein-protein junction is also electrostatically favorable. The structure of TR-T3 within TR-T3:RXR-9-cis retinoic acid is in a relative state of disorder and the observed kinetics of binding show that T3 dissociates more rapidly from TR-T3:RXR-9-cis retinoic acid than from TR-T3:RXR. It is proposed that 9-cis retinoic acid functions as an allosteric repressor of TR:RXR transactivation by stimulating conformational changes within the complex.

Gene Ontology: mRNA transcription from RNA polymerase II promoter (GO:0042789); positive regulation of transcription from RNA polymerase II promoter (GO:0045944); sequence-specific DNA binding (GO:0043565); retinoic acid-responsive element binding (GO:0044323); thyroid hormone binding (GO:0070324); RNA polymerase II transcription factor complex (GO:0090575); positive regulation of thyroid hormone mediated signaling pathway (GO:0002157); DNA-binding transcription factor activity, RNA polymerase II-specific (GO:0000981)

Components:
THRA (Thyroid hormone receptor alpha, UniProt P10827-2), 1 copy
RXRA (Retinoic acid receptor RXR-alpha, UniProt P19793), 1 copy

Ligands: triiodothyronine (CHEBI:28774); L-thyroxine (CHEBI:18332)
PDB structures: 3uvv
Evidence: biological system reconstruction evidence by experimental evidence from mixed species used in manual assertion (ECO:0005543)
References: PMID 22474364, PMID 21804933